Pathway: heme A biosynthesis
Organism: Bos taurus (Bovine)

Class: Porphyrin-containing compound metabolism

Sub-pathway: heme A from heme O
Step 1 of 1: Heme A synthase COX15, gene COX15, UniProt Q08DG6, EC 1.17.99.9
  Fe(II)-heme o + 2 A + H2O => Fe(II)-heme a + 2 AH2 [RHEA:63388]
  Cofactors: heme b
  Location: Mitochondrion inner membrane; Multi-pass membrane protein
  Evidence for the pathway: by similarity
